# mucin degradation locus of Bacteroides ovatus (PUL0426)

Experimentally studied polysaccharide utilization locus (dbCAN-PUL).
Substrate: mucin
Direction: degradation
Organism: Bacteroides ovatus
Genome: AAXF02000054.1, 154068-176391
Loci: BACOVA_04799-BACOVA_04811
Evidence: microarray
PMID: 22205877
CAZyme families: GH18,GH92
Paper: Recognition and degradation of plant cell wall polysaccharides by two human gut symbionts. 22205877, PLoS Biol. 2011 Dec;9(12):e1001221. doi: 10.1371/journal.pbio.1001221. Epub 2011 Dec 20.

Symbiotic bacteria inhabiting the human gut have evolved under intense pressure to utilize complex carbohydrates, primarily plant cell wall glycans in our diets. These polysaccharides are not digested by human enzymes, but are processed to absorbable short chain fatty acids by gut bacteria. The Bacteroidetes, one of two dominant bacterial phyla in the adult gut, possess broad glycan-degrading abilities. These species use a series of membrane protein complexes, termed Sus-like systems, for catabolism of many complex carbohydrates. However, the role of these systems in degrading the chemically diverse repertoire of plant cell wall glycans remains unknown. Here we show that two closely related human gut Bacteroides, B. thetaiotaomicron and B. ovatus, are capable of utilizing nearly all of the major plant and host glycans, including rhamnogalacturonan II, a highly complex polymer thought to be recalcitrant to microbial degradation. Transcriptional profiling and gene inactivation experiments revealed the identity and specificity of the polysaccharide utilization loci (PULs) that encode individual Sus-like systems that target various plant polysaccharides. Comparative genomic analysis indicated that B. ovatus possesses several unique PULs that enable degradation of hemicellulosic polysaccharides, a phenotype absent from B. thetaiotaomicron. In contrast, the B. thetaiotaomicron genome has been shaped by increased numbers of PULs involved in metabolism of host mucin O-glycans, a phenotype that is undetectable in B. ovatus. Binding studies of the purified sensor domains of PUL-associated hybrid two-component systems in conjunction with transcriptional analyses demonstrate that complex oligosaccharides provide the regulatory cues that induce PUL activation and that each PUL is highly specific for a defined cell wall polymer. These results provide a view of how these species have diverged into different carbohydrate niches by evolving genes that target unique suites of available polysaccharides, a theme that likely applies to disparate bacteria from the gut and other habitats.

Genes in order:

BACOVA_04799, 1-1503 (-): hypothetical protein
BACOVA_04800, 1536-2960 (-): CAZyme, GH18
BACOVA_04801, 2986-4152 (-): hypothetical protein
BACOVA_04802, 4164-5249 (-): hypothetical protein
BACOVA_04803, 5349-6971 (-): transporter, TC 8.A.46.2.2
BACOVA_04804, 6983-10309 (-): transporter, TC 1.B.14.6.13
BACOVA_04805, 10546-11616 (+): hypothetical protein
BACOVA_04806, 11626-12786 (+): hypothetical protein
BACOVA_04807, 12813-14240 (+): CAZyme, GH18
BACOVA_04808, 14261-15568 (+): F5/8 type C domain protein
BACOVA_04809, 16589-18859 (-): CAZyme, GH92
BACOVA_04810, 18966-21272 (-): CAZyme, GH92
BACOVA_04811, 21317-22324 (-): signal transduction protein, FecR